MNXR182516: 3.6.3.1-RXN.ce.maizeexp.GERANYLGERANYL-PP_GERANYLGERANYL-PP

Reaction: H(+) (MNXM1) [side 1] + ADP (MNXM40333) [side 1] + (2E,6E,10E)-geranylgeranyl diphosphate (MNXM728266) [side 2] + phosphate (MNXM9) [side 1] = ATP (MNXM3) [side 1] + (2E,6E,10E)-geranylgeranyl diphosphate (MNXM728266) [side 1] + H2O (WATER) [side 1]
Mass and charge balanced. Transport between compartments.
Compounds:
- H(+) (MNXM1; mnx:PROTON), H, charge 1, SMILES [H+]
- ADP (MNXM40333; chebi:456216), C10H12N5O10P2, charge -3, SMILES NC1=NC=NC2=C1N=CN2[C@@H]1O[C@H](COP(=O)([O-])OP(=O)([O-])[O-])[C@@H](O)[C@H]1O
- (2E,6E,10E)-geranylgeranyl diphosphate (MNXM728266; chebi:58756), C20H33O7P2, charge -3, SMILES CC(C)=CCC/C(C)=C/CC/C(C)=C/CC/C(C)=C/COP(=O)([O-])OP(=O)([O-])[O-]
- phosphate (MNXM9; chebi:43474), HO4P, charge -2, SMILES [H]OP(=O)([O-])[O-]
- ATP (MNXM3; chebi:30616), C10H12N5O13P3, charge -4, SMILES NC1=NC=NC2=C1N=CN2[C@@H]1O[C@H](COP(=O)([O-])OP(=O)([O-])OP(=O)([O-])[O-])[C@@H](O)[C@H]1O
- H2O (WATER; mnx:WATER), H2O, charge 0, SMILES [H]O[H]
EC numbers: 3.6.3.1 (Transferred entry: 7.6.2.1)

The same reaction in each source database:
- ModelSEED rxn37988 (3.6.3.1-RXN.ce.maizeexp.GERANYLGERANYL-PP_GERANYLGERANYL-PP): H2O [inside] + ATP [inside] + Geranylgeranyl diphosphate [inside] = ADP [inside] + Phosphate [inside] + H+ [inside] + Geranylgeranyl diphosphate [outside]
